BACE1: More than just a B‐secretase
BACE1: More than just a β‐secretase. Hannah A. Taylor, et al. Obes Rev. 2022 Jul;23(7):e13430. PMC9286785, F4

The role of BACE1 in the insulin signaling pathway. (A) BACE1 can impact insulin signaling through the negative regulators of the insulin signaling pathway, PTBP1 and PTEN (left), and through cleavage of the insulin receptor (IR) (right). PTBP1 and PTEN inhibit PI3K/Akt signaling affecting glucose uptake, glycogen synthesis, protein and lipid synthesis, and vasodilation. Cleavage of the insulin receptor prevents signaling in response to insulin binding. (B) BACE1‐mediated Aβ production can also impact insulin signaling. The accumulation of Aβ causes inflammation, which in turn stimulates the JAK/STAT3 signaling cascade, increased SOCS‐1 expression and inhibition of insulin signaling. PI3K/Akt signaling can also be inhibited by ER stress and Aβ mediated interruption of phosphoinositide‐dependent kinase‐1 (PDK) activity through binding with its target protein kinase B (PKB/Akt). Additionally, Aβ competitively binds the insulin receptor (IR) preventing insulin binding. Elevated BACE1 activity and Aβ can therefore lead to dysregulated insulin signaling. Created with BioRender.com

Possible Homo sapiens genes, matched automatically to the figure's text: BACE1, PTEN, STAT3, IRS1, PDK1
Possible Mus musculus genes, matched automatically to the figure's text: Bace1, Pten, Stat3, Irs1, Pdk1, ras
